Pathway figure: Allosteric inhibition of Aurora-A kinase by the vNAR-D01 intrabody
Paper: vNARs as Neutralizing Intracellular Therapeutic Agents: Glioblastoma as a Target. Alejandro Manzanares-Guzmán, et al. Antibodies (Basel). 2024 Mar;13(1). PMC10967338, F5
Text mining of the figure suggests these Homo sapiens genes: AURKA, TBX2, TPX2, RAD51, BRCA1, BRCA2, MDM2, BAX, EGF, GSK3B, CTNNB1, STAT3, EGFR, CLDN1

Caption: Potential allosteric inhibition of Aurora-A kinase by the vNAR-D01 intrabody. Aurora-A is a Ser/Thr protein kinase primarily involved in cell division and has been proven relevant for proliferation in glioblastoma. Moreover, Aurora-A induces tumorigenesis via the decontrolled regulation of RAD51 [128]. BCRA1, catenin, p73, MDM2, NFκB, cMyc, ERK, AKT, and JAK/STAT pathways [130], followed by downstream upregulation of several targets that prompt GBM cell proliferation, survival, inflammation, and angiogenesis. AURKA autophosphorylation is inefficient and relies on TPX2 binding. vNAR-D01 binding superposes to recognition sites of TPX2, further impeding AURKA kinase activity via an allosteric mechanism. Because the vNAR-D01 binding superposes to recognition sites of TPX2, the former impedes AURKA kinase activity via an allosteric mechanism. Green solid lines depict direct regulation, and green dashed lines depict indirect regulation. Red lines depict inhibition as well as red crosses. The vNAR-D01 3D structure was adapted for [122]
